Methionine biosynthesis

Organism: multiple species (generic pathway)
Source: PANTHER Pathway P02753

The biosynthesis of the sulfur containing amino acid methionine critical for protein biosynthesis.
Website=www.biocyc.org/Ecoli/Pathways/
Reference: Biochemistry (text) Voet and Voet

Steps (the source gives no order; links and order are inferred where one step's product is used by another):

Step 1: State transition
Reaction: succinyl-CoA + homoserine -> CoA + succinyl-homoserine
Catalyst: Homoserine succinyltransferase
Where:
  Homoserine succinyltransferase: family of Bacillus subtilis subsp. subtilis str. 168 metAA; Bacteroides thetaiotaomicron VPI-5482 metAA; Escherichia coli K-12 metAS; Thermotoga maritima MSB8 metAA
Leads to: step 2

Step 2: State transition
Reaction: cysteine + succinyl-homoserine -> succinate + cystathionine
Catalyst: O-Succinyl homoserine lyase
Where:
  O-Succinyl homoserine lyase: family of Arabidopsis thaliana CGS2, CGS1; Fusobacterium nucleatum subsp. nucleatum ATCC 25586 C7Y58_01225, C7Y58_01230; Oryza sativa Japonica Group Os10g0399200, Os10g0399700; Pyrobaculum aerophilum str. IM2 PAE2420; Saccharolobus solfataricus P2 metB; Saccharomyces cerevisiae S288C YHR112C; Schizosaccharomyces pombe 972h- SPBC15D4.09c, SPAC23A1.14c; Streptomyces coelicolor A3(2) cysA, SCO1294; Thermotoga maritima MSB8 aar
Leads to: step 3

Step 3: State transition
Reaction: cystathionine + H2O -> pyruvate + homocysteine + NH3
Catalyst: Cystathionine lyase
Where:
  Cystathionine lyase: family of Saccharomyces cerevisiae S288C IRC7
Leads to: step 4

Step 4: State transition
Reaction: homocysteine + 5-CH3-THF -> THF + methionine
Catalyst: Homocysteine transmethylase
Where:
  Homocysteine transmethylase: family of Homo sapiens MTR; Arabidopsis thaliana HMT3, HMT-2, HMT-1; Bacillus subtilis subsp. subtilis str. 168 ybgG, yitJ; Bos taurus MTR; Caenorhabditis elegans metr-1; Canis lupus familiaris MTR; Deinococcus radiodurans R1 = ATCC 13939 = DSM 20539 DR_0966; Drosophila melanogaster Bhmt, CG10621; Escherichia coli K-12 metH, mmuM; Macaca mulatta MTR; Mus musculus Mtr; Mycobacterium tuberculosis H37Rv mmuM, metH; Oryza sativa Japonica Group Os01g0772900; Pan troglodytes MTR; Pseudomonas aeruginosa PAO1 metH; Rattus norvegicus Mtr; Saccharomyces cerevisiae S288C MHT1; Streptomyces coelicolor A3(2) SCO1657, SCO6137; Synechocystis sp. PCC 6803 substr. Kazusa metH; Thermotoga maritima MSB8 TM_0268

Genes (1): MTR